Caption: Global gene expression by B. burgdorferi throughout the enzootic cycle is modulated in large part by the ON and OFF states of two major regulatory networks–the Hk1/Rrp1 two component system and the RpoN/RpoS pathway [,,]. During acquisition, exogenous as yet unidentified small molecules generated during tick feeding activate an Hk1-dependent signaling cascade that culminates in phosphorylation of Rrp1 and synthesis of c-di-GMP [–,–]. Binding of c-di-GMP by PlzA (liganded-PlzA) promotes transcription of the glpKFD operon and other tick-phase genes, presumably by binding to an upstream “PlzA box” [,,,]. At the same time, transcription of rpoS by the BosR/Rrp2/RpoN complex ceases and spirochetes transition from an RpoS-ON to -OFF state [,,]. To expedite the switch from an RpoS-ON to -OFF state, liganded-PlzA interferes with transcription by residual RpoS allosterically by, in essence, acting as a ‘brake’ on RNAP-RpoS holoenzyme. The absence of rpoS/RpoS within fed larval midguts allows for unfettered expression of RpoD-dependent tick-phase genes (i.e., glps, ospA, lp6.6) that are repressed by RpoS in mammals [,,,]. During transmission, c-di-GMP signaling also is activated (i.e., ON) in response to tick-specific signals, again allowing for expression of the glp operon and other tick-phase genes that are upregulated by liganded-PlzA [,,,,,]. In contrast to acquisition, however, during transmission, BosR/Rrp2/RpoN-dependent transcription of rpoS is induced [,,], making this the only point within the enzootic cycle when both the c-di-GMP and RpoN/RpoS pathways are ON. Based on findings presented herein, we postulate that the ‘RpoS-brake’ function of liganded-PlzA prevents RpoS-mediated repression of tick phase genes, which are required for survival within fed midguts, while at the same time allowing transcription of RpoS-upregulated genes required for transmission (i.e., bba64) and/or early infection (i.e., ospC, dbpBA) [,,]. Once within the mammal, loss of c-di-GMP signaling (i) restores RpoS’s Gatekeeper function and (ii) enables unliganded-PlzA, working directly or indirectly via an unidentified interactive partner, to assume its alternative, c-di-GMP-independent virulence-related function(s).
Paper: PlzA is a bifunctional c-di-GMP biosensor that promotes tick and mammalian host-adaptation of Borrelia burgdorferi. Ashley M. Groshong, et al. PLoS Pathog. 2021 Jul;17(7):e1009725. PMC8323883, F8
Pathway figure: The function(s) of liganded- and unliganded-PlzA throughout the enzootic cycle
